ADP-L-glycero-beta-D-manno-heptose biosynthesis in Erwinia tasmaniensis (strain DSM 17950 / CFBP 7177 / CIP 109463 / NCPPB 4357 / Et1/99)

Class: Nucleotide-sugar biosynthesis

Sub-pathway: ADP-L-glycero-beta-D-manno-heptose from D-glycero-beta-D-manno-heptose 7-phosphate
Step 1 of 4: Bifunctional protein HldE, gene hldE (ETA_04260), UniProt B2VGJ9, EC 2.7.1.167, 2.7.7.70
  D-glycero-beta-D-manno-heptose 7-phosphate + ATP = D-glycero-beta-D-manno-heptose 1,7-bisphosphate + ADP + H(+) [RHEA:27473]
  D-glycero-beta-D-manno-heptose 1-phosphate + ATP + H(+) = ADP-D-glycero-beta-D-manno-heptose + diphosphate [RHEA:27465]
  Evidence for the pathway: by sequence model
Step 3 of 4: Bifunctional protein HldE, gene hldE (ETA_04260), UniProt B2VGJ9, EC 2.7.1.167, 2.7.7.70
  D-glycero-beta-D-manno-heptose 7-phosphate + ATP = D-glycero-beta-D-manno-heptose 1,7-bisphosphate + ADP + H(+) [RHEA:27473]
  D-glycero-beta-D-manno-heptose 1-phosphate + ATP + H(+) = ADP-D-glycero-beta-D-manno-heptose + diphosphate [RHEA:27465]
  Function: Catalyzes the phosphorylation of D-glycero-D-manno-heptose 7-phosphate at the C-1 position to selectively form D-glycero-beta-D-manno-heptose-1,7-bisphosphate.
  Function: Catalyzes the ADP transfer from ATP to D-glycero-beta-D-manno-heptose 1-phosphate, yielding ADP-D-glycero-beta-D-manno-heptose.
  Evidence for the pathway: by sequence model
Step 4 of 4: ADP-L-glycero-D-manno-heptose-6-epimerase, gene hldD (ETA_00850), UniProt B2VL47, EC 5.1.3.20
  ADP-D-glycero-beta-D-manno-heptose = ADP-L-glycero-beta-D-manno-heptose [RHEA:17577]
  Cofactors: NADP(+)
  Function: Catalyzes the interconversion between ADP-D-glycero-beta-D-manno-heptose and ADP-L-glycero-beta-D-manno-heptose via an epimerization at carbon 6 of the heptose.
  Evidence for the pathway: by sequence model
